Pathway: lipoprotein biosynthesis (diacylglyceryl transfer)
Organism: Teredinibacter turnerae (strain ATCC 39867 / T7901)

Class: Protein modification

Member: Phosphatidylglycerol--prolipoprotein diacylglyceryl transferase, gene lgt (TERTU_0364), UniProt C5BMA2, EC 2.5.1.145
  L-cysteinyl-[prolipoprotein] + a 1,2-diacyl-sn-glycero-3-phospho-(1'-sn-glycerol) = an S-1,2-diacyl-sn-glyceryl-L-cysteinyl-[prolipoprotein] + sn-glycerol 1-phosphate + H(+) [RHEA:56712]
  Location: Cell inner membrane; Multi-pass membrane protein
  Function: Catalyzes the transfer of the diacylglyceryl group from phosphatidylglycerol to the sulfhydryl group of the N-terminal cysteine of a prolipoprotein, the first step in the formation of mature lipoproteins.
  Evidence for the pathway: by sequence model
